# C1a-C2a:*-*:C2c-C2y; C1b-C1x:O2b+*-*+C1y:C2b-C1y; C2b-C1y:*-C1x:C1b+C2c-C1x+C1z; C2b-C1y:*-C1z:C1b+C2c-C1x+C2y; C2c-C1z:*-C1y:C1a+C1a+C2b-C1a+C1a+C1y
KEGG reaction class RC01466 (atom-type changes at the reaction centre, the different atoms and the matched atoms)

Substrate-product pairs
Geranyl diphosphate / (-)-beta-Pinene
Geranyl diphosphate / (+)-beta-Pinene

Reactions
Geranyl diphosphate <=> (-)-beta-Pinene + Diphosphate (R05766)
Geranyl diphosphate <=> (+)-beta-Pinene + Diphosphate (R09975)

Pathways
Monoterpenoid biosynthesis (rn00902)
Biosynthesis of secondary metabolites (rn01110)

Orthologs
(-)-alpha/(-)-beta-pinene synthase [EC:4.2.3.119 4.2.3.120] (K07384)
(-)-beta-pinene synthase [EC:4.2.3.120] (K22050)
